Arsenate reductase (arsC, PA2279); also called Arsenical pump modifier

Organism: Pseudomonas aeruginosa PAO1
General function: Involved in arsenate reductase (glutaredoxin) activity
Specific function: Reduction of arsenate [As(V)] to arsenite [As(III)]. This protein expands the substrate specificity of ArsAB pump which can extrude arsenite and antimonite to allow for arsenate pumping and resistance

Reactions:
Arsenate ion + Glutaredoxin <=> Arsenite + Glutaredoxin disulfide + Water
Arsenate + glutaredoxin => Arsenite + glutaredoxin disulfide + Water

Metabolites:
Arsenate; Arsenite; Glutathione; Glutathione disulfide; Water

Gene Ontology:
Function: arsenate reductase (glutaredoxin) activity; arsenate reductase activity; catalytic activity; oxidoreductase activity
Process: metabolic process; oxidation reduction